TDP1 (Homo sapiens): relations recorded in PhosphoSitePlus

TDP1 has its phosphorylation controlled by ATM [PMID 17478428, 18077418, 19851285, 20009512, 27251275, 34181949]; PRKDC [PMID 17478428, 19851285, 20009512, 27251275, 34181949].